Agent classes and functions in necrotizing enterocolitis (NEC) agent-based model (ABM) and schematic for Hill equations
Immature Oxidative Stress Management as a Unifying Principle in the Pathogenesis of Necrotizing Enterocolitis: Insights from an Agent-Based Model. Moses Kim, et al. Surg Infect (Larchmt). 2012 Feb;13(1):18-32. PMC3292758, F1

Overview of agent classes and functions in necrotizing enterocolitis (NEC) agent-based model (ABM) and schematic for Hill equations. (A) Interactions between states of the three cell types represented in the NEC ABM: Neonatal gut epithelial cells (NGECs), goblet cells, and abstracted bacteria. Intracellular pathways of NGECs are displayed in detail and color-coded according to function: Cellular metabolism (yellow), reactive oxygen species (ROS) generation and management (green), senescence and apoptosis (orange), nuclear factor kappa-beta (NF)-κB (blue), tight junction (TJ) metabolism (gray), Toll-like receptor (TLR)-4 (violet), tumor necrosis factor (TNF)-α (red), nitric oxide (pink), and necrosis (black). Goblet cells include all these pathways (represented abstractly as block labels) plus the ability to produce mucus. Abstracted bacteria have movement rules, release pathogen-associated molecular patterns (PAMPs), and can adhere to NGECs with impaired TJs if there is no mucus intervening. Detailed descriptions of the agent rules and interactions can be found in . (B) How NGEC metabolism and oxidative stress (OS) management are modeled with Hill equations. Each NGEC incorporates the following pathway for ROS management, with a unique Hill equation used to represent each part of the pathway. The replenishment rate for nutrients (nutrient inflow) in the system was adjusted on scale by a variable in its Hill equation. Hill equations for ROS and ROS clearance interact to produce a final, overall metabolic ROS value. The interactions between the Hill equations represent the control architecture of management of baseline metabolic OS. For details on the specific Hill equations, see . Abbreviations: DAMPs=damage-associated molecular patterns; IκB=NF-κB inhibitor; RIP=receptor-interacting protein kinase.

Automatic matches of the figure's words to Homo sapiens gene names (unchecked): TLR4, TNF, TNFRSF1A, TP53, TP63, TP73, CASP1, CASP2, CASP4, CASP5, CASP6, CASP8, CASP9, CASP10, CASP12, CASP14, CASP3, CASP7, SERPINB3
